speF regulon
Brucella melitensis 16M, RegPrecise 3

Biological process: Ornithine degradation
Regulator family: RF00518
Regulog: speF - Rhizobiales
Regulator type: RNA regulatory element
Size: 1 genes in 1 operons
Method: comparative genomics reconstruction; positions are relative to the first gene's start codon

Regulated operons:
Operon speF
  Element: GCTTGCCCAAAGTCG... at -404 (score 327.7)
  speF (BMEII1133): Ornithine decarboxylase (EC 4.1.1.17) / Arginine decarboxylase (EC 4.1.1.19)
